Data on one enzyme class from the literature (BRENDA) (part 2 of 2)
Reaction: dimethylallyl diphosphate + brevianamide F = diphosphate + tryprostatin B

Pan, L.L.; Song, L.F.; Miao, Y.; Yang, Y.; Merz, K.M. Mechanism of formation of the nonstandard product in the prenyltransferase reaction of the G115T mutant of FtmPT1 A case of reaction dynamics calling the shots? (2017), Biochemistry, 56, 2995-3007 .
Organisms: Aspergillus fumigatus
Natural substrates and products: dimethylallyl diphosphate + brevianamide F -> diphosphate + tryprostatin B
Substrates and products: dimethylallyl diphosphate + brevianamide F -> diphosphate + tryprostatin B; dimethylallyl diphosphate + brevianamide F the reaction occurs with mutant enzyme G115T; products: diphosphate + (5aS,6aR,11aS,13aS)-6a-(2-methylbut-3-en-2-yl)-2,3,6,6a,11,11a-hexahydro-1H-pyrrolo[1'',2'':4',5']pyrazino[1',2':1,5]pyrrolo[2,3-b]indole-5,13(5aH,13aH)-dione + tryprostatin B
Variants: G115T the mutant produces a five-membered ring compound as the major product with tryprostatin B as the minor product

Enzyme: EC 2.5.1.106: tryprostatin B synthase.
Pan 2017, Protein: ftmB (Q4WAW7)
Pan 2017, Names used: FtmPT1; indole prenyltransferase